A drug group

The drug group described above: Navafenterol
KEGG drug group DG03123

## Members
* D11900  Navafenterol (USAN)
* D11901  Navafenterol saccharinate (USAN)
